Organism: Homo sapiens

Receptors in cell-cell communication lists:
- ACVR1 (Activin receptor type-1): listed by LRdb, OmniPath ligrecextra, iTALK; PMID 15761153
- AGTR1 (Type-1 angiotensin II receptor): listed by LRdb, OmniPath ligrecextra, iTALK
- BMPR1B (Bone morphogenetic protein receptor type-1B): listed by LRdb, OmniPath ligrecextra, iTALK; PMID 15761153
- EGFR (Epidermal growth factor receptor): listed by LRdb, OmniPath ligrecextra, iTALK
- ERBB2 (Receptor tyrosine-protein kinase erbB-2): listed by LRdb, OmniPath ligrecextra, iTALK; PMID 19933325, 19218427
- FSHR (Follicle-stimulating hormone receptor): listed by LRdb, OmniPath ligrecextra, iTALK; PMID 12960054
- NOTCH1 (Neurogenic locus notch homolog protein 1): listed by LRdb, OmniPath ligrecextra, iTALK; PMID 20823234, 25344755, 17909182
- TGFBR1 (TGF-beta receptor type-1): listed by LRdb, OmniPath ligrecextra, iTALK; PMID 15761153
- TGFBR2 (TGF-beta receptor type-2): listed by LRdb, OmniPath ligrecextra, iTALK
- ADRB2 (Beta-2 adrenergic receptor): listed by LRdb, OmniPath ligrecextra
- FGFR2 (Fibroblast growth factor receptor 2): listed by LRdb, OmniPath ligrecextra
- LDLR (Low-density lipoprotein receptor): listed by LRdb, OmniPath ligrecextra
- LRP2 (Low-density lipoprotein receptor-related protein 2): listed by LRdb, OmniPath ligrecextra
- RIPK1 (Receptor-interacting serine/threonine-protein kinase 1): listed by LRdb, OmniPath ligrecextra; PMID 20577214
- SMAD3 (SMAD family member 3): listed by LRdb, OmniPath ligrecextra
- TLR4 (Toll-like receptor 4): listed by LRdb, OmniPath ligrecextra

Ligand: UBA52
Protein name: Ubiquitin-ribosomal protein eL40 fusion protein